# UDP-N-acetyl-D-mannosaminouronate:lipid I N-acetyl-D-mannosaminouronosyltransferase
KEGG ortholog K02852
Symbol: wecG, rffM
EC: 2.4.1.180

Pathways:
  Exopolysaccharide biosynthesis (map00543)

Functional classification:
  KEGG Orthology (KO) > Brite Hierarchies > Protein families: metabolism > Glycosyltransferases
  Enzymes > 2. Transferases > 2.4  Glycosyltransferases > 2.4.1  Hexosyltransferases > 2.4.1.180  lipopolysaccharide N-acetylmannosaminouronosyltransferase
  Glycosyltransferases > Polysaccharide > Bacterial polysaccharide (excluding LPS)

Genes in model organisms:
  Escherichia coli K-12 MG1655: rffM

Cross-references:
  COG: COG1922
  GO: 0047241
  CAZy: GT26

References:
  Barr K et al. Characterization of an Escherichia coli rff mutant defective in transfer of N-acetylmannosaminuronic acid (ManNAcA) from UDP-ManNAcA to a lipid-linked intermediate involved in enterobacterial common antigen synthesis. J Bacteriol 170:228-33 (1988) PMID:3275612
